Novel Genetic Locus Implicated for HIV-1 Acquisition with Putative Regulatory Links to HIV Replication and Infectivity: A Genome-Wide Association Study
Novel Genetic Locus Implicated for HIV-1 Acquisition with Putative Regulatory Links to HIV Replication and Infectivity: A Genome-Wide Association Study. Eric O. Johnson, et al. PLoS One. 2015;10(3):e0118149. PMC4364715, F4

. Putative pathway between FRMPD1 SNP rs4878712 and reduced risk of HIV acquisition through FBXO10 and BCL2/Bcl-2.

Candidate Homo sapiens genes, from OCR of the figure and alias matching: FBXO10, BCL2, FRMPD1
